Reaction: NADH (MNXM10) + 6-methyl-trans-oct-2-enoyl-ACP (MNXM8197) = 6-methyl-octanoyl-ACP (MNXM8195) + NAD(+) (MNXM8)
Not balanced or not checked.
Compounds:
- NADH (MNXM10; chebi:57945), C21H27N7O14P2, charge -2, SMILES NC(=O)C1=CN([C@@H]2O[C@H](COP(=O)([O-])OP(=O)([O-])OC[C@H]3O[C@@H](N4C=NC5=C4N=CN=C5N)[C@H](O)[C@@H]3O)[C@@H](O)[C@H]2O)C=CC1
- 6-methyl-trans-oct-2-enoyl-ACP (MNXM8197; seedM:cpd11502)
- 6-methyl-octanoyl-ACP (MNXM8195; seedM:cpd11503)
- NAD(+) (MNXM8; chebi:57540), C21H26N7O14P2, charge -1, SMILES NC(=O)C1=CC=C[N+]([C@@H]2O[C@H](COP(=O)([O-])OP(=O)([O-])OC[C@H]3O[C@@H](N4C=NC5=C4N=CN=C5N)[C@H](O)[C@@H]3O)[C@@H](O)[C@H]2O)=C1

The same reaction in each source database:
- ModelSEED: NADH + H+ + 6-methyl-trans-oct-2-enoyl-ACP = NAD + 6-methyl-octanoyl-ACP

Names: 6-methyl-trans-oct-2-enoyl-ACP:NAD+ oxidoreductase (A-specific)
EC numbers: 1.3.1.0
Source identifiers: ModelSEED rxn05434
MetaNetX MNXR134931
